DHTKD1: innate immunity interactions
Curated in InnateDB. Organism: Homo sapiens.

- DHTKD1 interacts with CREB1 (physical association; DHTKD1 dna). chromatin immunoprecipitation array, lymphocyte, chronic myeloid leukemia cell line, PMID 18160048